EC 2.1.1.385: [methyl-Co(III) methoxylated-aromatic-compound-specific corrinoid protein]--tetrahydrofolate methyltransferase

Class: Transferases (EC 2.-.-.-) > Transferring one-carbon groups (EC 2.1.-.-) > Methyltransferases (EC 2.1.1.-)
Reaction catalysed:
- methyl-Co(III)-[methoxylated-aromatic-compound-specific corrinoid protein] + (6S)-5,6,7,8-tetrahydrofolate = Co(I)-[methoxylated-aromatic-compound-specific corrinoid protein] + (6S)-5-methyl-5,6,7,8-tetrahydrofolate + H(+)
Rhea reactions: methyl-Co(III)-[methoxylated-aromatic-compound-specific corrinoid protein] + (6S)-5,6,7,8-tetrahydrofolate = Co(I)-[methoxylated-aromatic-compound-specific corrinoid protein] + (6S)-5-methyl-5,6,7,8-tetrahydrofolate + H(+) (RHEA:75871)
Comments:
- The enzyme, found in acetogenic bacteria, participates in a pathway for the degradation of methoxylated aromatic compounds (methoxydotrophic growth).
- The enzyme catalyzes the transfer of a methyl group bound to the cobalt cofactor of a dedicated corrinoid protein (MtvC) to tetrahydrofolate. cf. EC 2.1.1.384.
